FABP1, fatty acid binding protein 1, liver (Homo sapiens)

Lipid-related gene in the LIPID MAPS Proteome Database (LMP001976). Gene ID 2168. UniProt P07148.

Synonyms: FABPL; L-FABP
Map Location: 2p11
Summary: This gene encodes the fatty acid binding protein found in liver. Fatty acid binding proteins are a family of small, highly conserved, cytoplasmic proteins that bind long-chain fatty acids and other hydrophobic ligands. This protein and FABP6 (the ileal fatty acid binding protein) are also able to bind bile acids. It is thought that FABPs roles include fatty acid uptake, transport, and metabolism. [provided by RefSeq, Mar 2011]
Function: Binds free fatty acids and their coenzyme A derivatives, bilirubin, and some other small molecules in the cytoplasm. May be involved in intracellular lipid transport.
Similarity: Belongs to the calycin superfamily. Fatty-acid binding protein (FABP) family.
Subcellular Location: Cytoplasm.
KEGG pathways: Fat digestion and absorption; PPAR signaling pathway
Reactome pathways: PPARA activates gene expression
GO function: antioxidant activity (IDA); bile acid binding (IEA); chromatin binding (IEA); drug binding (IEA); fatty acid binding (IEA); long-chain fatty acid transporter activity (IEA); phospholipid binding (IEA)
GO process: cellular lipid metabolic process (TAS); cellular response to hydrogen peroxide (IDA); cellular response to hypoxia (IDA); intestinal absorption (IEA); negative regulation of apoptotic process (IDA); negative regulation of cysteine-type endopeptidase activity involved in apoptotic process (IDA); positive regulation of cell proliferation (IEA); positive regulation of fatty acid beta-oxidation (IEA); positive regulation of hydrolase activity (IEA); small molecule metabolic process (TAS)
GO component: apical cortex (IEA); cytosol (IEA); extracellular vesicular exosome (IDA); nucleoplasm (TAS); peroxisomal matrix (ISS)
Domains: Calycin; Calycin-like; Cytosolic fatty-acid binding